MNXR173647: trans,trans-farnesyl-diphosphate:bacteriochlorophyllide-d farnesyltransferase

Reaction: diphosphate + Bacteriochlorophyll d = (2E,6E)-farnesyl diphosphate + H(+) + Bacteriochlorophyllide d
Mass and charge balanced.
Compounds:
- diphosphate (MNXM11; chebi:33019), HO7P2, charge -3, SMILES [H]OP(=O)([O-])OP(=O)([O-])[O-]
- Bacteriochlorophyll d (MNXM730204; seedM:cpd19432), C45H50MgN4O4*2, charge 0, SMILES [*]C1=C2/C=C3\N=C(/C=C4/C(C(C)O)=C(C)/C5=C/C6=N/C(=C7/CC(=O)C1=C7N2[Mg]N54)[C@@H](CCC(=O)OC/C=C(\C)CC/C=C(\C)CCC=C(C)C)[C@@H]6C)C(C)=C3[*]
- (2E,6E)-farnesyl diphosphate (MNXM1363833; chebi:175763), C15H25O7P2, charge -3, SMILES CC(C)=CCC/C(C)=C/CC/C(C)=C/COP(=O)([O-])OP(=O)([O-])[O-]
- H(+) (MNXM1; mnx:PROTON), H, charge 1, SMILES [H+]
- Bacteriochlorophyllide d (MNXM740730; seedM:cpd19430), C30H25MgN4O4*2, charge -1, SMILES [*]C1=C2/C=C3\N=C(/C=C4/C(C(C)O)=C(C)/C5=C/C6=N/C(=C7/CC(=O)C1=C7N2[Mg]N54)[C@@H](CCC(=O)[O-])[C@@H]6C)C(C)=C3[*]
EC numbers: 2.5.1.-

The same reaction in each source database:
- ModelSEED rxn15935 (trans,trans-farnesyl-diphosphate:bacteriochlorophyllide-d farnesyltransferase; R09065): Farnesyldiphosphate + Bacteriochlorophyllide d = PPi + Bacteriochlorophyll d
